Pathway figure: Signaling pathways regulated by miRNAs in wing development
Paper: The Biological Roles of microRNAs in Drosophila Development. Daegyu Jang, et al. Insects. 2024 Jul;15(7). PMC11277110, F4
Candidate Homo sapiens genes, from OCR of the figure and alias matching: SUFU, SMO, WG, APC, WLS

Caption: The signaling pathways regulated by miRNAs in wing development. (A) miR-5 and miR-960 control the Hh signaling pathway by targeting specific signaling component genes. (B) miR-7 and miR-252 regulate the Notch signaling pathway. (C) miR-31a/b and miR-8 are involved in the Wg signaling pathway
